Type: protein
Organism: Homo sapiens

Targets:
1. [this protein] up-regulates the activity of HSF1 by phosphorylation. PMID 18793336
2. [this protein] down-regulates the activity of FADD by phosphorylation at Ser194. PMID 11034606

Regulator: HIPK3
Identifier: Q9H422
Protein name: Homeodomain-interacting protein kinase 3